MNXR193991: reaction in the MetaNetX namespace

Reaction: 19,20-epoxy-(4Z,7Z,10Z,13Z,16Z)-docosapentaenoate + an oxidized flavin + H2O = (4Z,7Z,10Z,13Z,16Z,19Z)-docosahexaenoate + a reduced flavin + O2
Not balanced or not checked.
Compounds:
- 19,20-epoxy-(4Z,7Z,10Z,13Z,16Z)-docosapentaenoate (MNXM33791; chebi:133931), C22H31O3, charge -1, SMILES CCC1OC1C/C=C\C/C=C\C/C=C\C/C=C\C/C=C\CCC(=O)[O-]
- an oxidized flavin (MNXM729100; chebi:60531), C12H8N4O2*, charge -1, SMILES [*]N1C2=CC(C)=C(C)C=C2N=C2C(=O)[N-]C(=O)N=C21
- H2O (WATER; mnx:WATER), H2O, charge 0, SMILES [H]O[H]
- (4Z,7Z,10Z,13Z,16Z,19Z)-docosahexaenoate (MNXM7161; chebi:77016), C22H31O2, charge -1, SMILES CC/C=C\C/C=C\C/C=C\C/C=C\C/C=C\C/C=C\CCC(=O)[O-]
- a reduced flavin (MNXM728238; chebi:62787), C12H11N4O2*, charge 0, SMILES [*]N1C2=CC(C)=C(C)C=C2NC2=C1NC(=O)NC2=O
- O2 (MNXM735438; chebi:15379), O2, charge 0, SMILES O=O
EC numbers: 1.14.14

The same reaction in each source database:
- MetaCyc RXN66-667: (4Z,7Z,10Z,13Z,16Z,19Z)-docosahexaenoate + dioxygen + a reduced [NADPH-hemoprotein reductase] => 19(20)-EpDPE + H2O + an oxidized [NADPH-hemoprotein reductase]
